RUD3 (SGD:S000005742)
GO-CAM causal activity model. Organism: Saccharomyces cerevisiae S288C.

Annotated activities:
- RUD3 has GTPase binding; input ARF3 [direct assay: PMID 15504911]
- RUD3 has GTPase binding; input ARF1 [direct assay: PMID 15504911]
- RUD3 acts in endoplasmic reticulum to Golgi vesicle-mediated transport [genetic interaction: PMID 10562277]
Other statements:
- RUD3 (located in Golgi apparatus) [high throughput direct assay: PMID 14562095]
- RUD3 (located in Golgi membrane) [direct assay: PMID 15504911]